A KEGG ortholog group

This ortholog is fructoselysine transporter.
KEGG ortholog K19540
Symbol: frlA

[Genes in model organisms]
* Escherichia coli K-12 MG1655: frlA
